Reaction: 2 5'-deoxyadenosine (MNXM1103313) + 2 CO2 (MNXM13) + heme b (MNXM249) + 2 L-methionine (MNXM738804) = 2 S-adenosyl-L-methionine (MNXM1363767) + Fe-coproporphyrin III (MNXM53152)
Mass and charge balanced.
Compounds:
- 5'-deoxyadenosine (MNXM1103313; chebi:17319), C10H13N5O3, charge 0, SMILES C[C@H]1O[C@@H](N2C=NC3=C2N=CN=C3N)[C@H](O)[C@@H]1O
- CO2 (MNXM13; chebi:16526), CO2, charge 0, SMILES O=C=O
- heme b (MNXM249; chebi:60344), C34H30FeN4O4, charge -2, SMILES C=CC1=C(C)C2=CC3=C(C=C)C(C)=C4C=C5C(C)=C(CCC(=O)[O-])C6=[N+]5[Fe-2]5(N7C(=CC1=[N+]25)C(C)=C(CCC(=O)[O-])C7=C6)N43
- L-methionine (MNXM738804; chebi:57844), C5H11NO2S, charge 0, SMILES CSCC[C@H]([NH3+])C(=O)[O-]
- S-adenosyl-L-methionine (MNXM1363767; chebi:59789), C15H23N6O5S, charge 1, SMILES C[S+](CC[C@H]([NH3+])C(=O)[O-])C[C@H]1O[C@@H](N2C=NC3=C2N=CN=C3N)[C@H](O)[C@@H]1O
- Fe-coproporphyrin III (MNXM53152; chebi:68438), C36H32FeN4O8, charge -4, SMILES CC1=C(CCC(=O)[O-])C2=CC3=[N+]4C(=CC5=C(C)C(CCC(=O)[O-])=C6C=C7C(C)=C(CCC(=O)[O-])C8=[N+]7[Fe-2]4(N2C1=C8)N56)C(C)=C3CCC(=O)[O-]

The same reaction in each source database:
- KEGG: Fe-coproporphyrin III + 2 S-Adenosyl-L-methionine <=> Heme + 2 CO2 + 2 5'-Deoxyadenosine + 2 L-Methionine
- MetaCyc: 2 S-adenosyl-L-methionine + Fe-coproporphyrin III => protoheme + 2 CO2 + 2 5'-deoxyadenosine + 2 L-methionine
- Rhea: Fe-coproporphyrin III + 2 S-adenosyl-L-methionine = heme b + 2 5'-deoxyadenosine + 2 L-methionine + 2 CO2

Names: Fe-coproporphyrin III:S-adenosyl-L-methionine oxidoreductase (decarboxylating); AdoMet-dependent heme synthase
EC numbers: 1.3.98.6 (AdoMet-dependent heme synthase)
Source identifiers: KEGG R12002, MetaCyc RXN-15808, Rhea 56520
MetaNetX MNXR119638
